Paralysed
Organism: Homo sapiens
Source: DisGeNet, disease

Members (9):
APP, ATP7A, BCHE, CHRND, INS, MOG, SIRT1, TRPM7, UNC45B